# ETH
Organism: Drosophila melanogaster

Receptors in cell-cell communication lists:
1. ETHR: listed by FlyPhoneDB, FlyPhoneDB2; other; high rank; annotation
2. PK2-R2: listed by FlyPhoneDB, FlyPhoneDB2; other; high rank; annotation